2-(3-benzoyl)-4-hydroxy-1,1-dioxo-2H-1,2-benzothiazine-2-yl-1-phenylethanone
Mus musculus, Comparative Toxicogenomics Database, MeSH C558395

2-(3-benzoyl)-4-hydroxy-1,1-dioxo-2H-1,2-benzothiazine-2-yl-1-phenylethanone results in decreased activity of protein:
- Hsd11b1 (PMID 21315688)

Interactions in context:
- 2-(3-benzoyl)-4-hydroxy-1,1-dioxo-2H-1,2-benzothiazine-2-yl-1-phenylethanone inhibits the reaction [Lipopolysaccharides results in increased expression of BAX protein] (PMID 27523796)
- zinc protoporphyrin inhibits the reaction [2-(3-benzoyl)-4-hydroxy-1,1-dioxo-2H-1,2-benzothiazine-2-yl-1-phenylethanone inhibits the reaction [Lipopolysaccharides results in increased expression of BAX protein]] (PMID 27523796)
- 2-(3-benzoyl)-4-hydroxy-1,1-dioxo-2H-1,2-benzothiazine-2-yl-1-phenylethanone inhibits the reaction [Lipopolysaccharides results in decreased expression of BCL2 protein] (PMID 27523796)
- zinc protoporphyrin inhibits the reaction [2-(3-benzoyl)-4-hydroxy-1,1-dioxo-2H-1,2-benzothiazine-2-yl-1-phenylethanone inhibits the reaction [Lipopolysaccharides results in decreased expression of BCL2 protein]] (PMID 27523796)
- 2-(3-benzoyl)-4-hydroxy-1,1-dioxo-2H-1,2-benzothiazine-2-yl-1-phenylethanone inhibits the reaction [Lipopolysaccharides results in increased expression of CCL2 mRNA] (PMID 27523796)
- 2-(3-benzoyl)-4-hydroxy-1,1-dioxo-2H-1,2-benzothiazine-2-yl-1-phenylethanone inhibits the reaction [Cortisone results in increased expression of FABP4 mRNA] (PMID 21315688)
- [Lipopolysaccharides co-treated with 2-(3-benzoyl)-4-hydroxy-1,1-dioxo-2H-1,2-benzothiazine-2-yl-1-phenylethanone] affects the expression of HMOX1 protein (PMID 27523796)
- [Lipopolysaccharides co-treated with 2-(3-benzoyl)-4-hydroxy-1,1-dioxo-2H-1,2-benzothiazine-2-yl-1-phenylethanone] results in increased expression of HMOX1 mRNA (PMID 27523796)
- zinc protoporphyrin inhibits the reaction [[Lipopolysaccharides co-treated with 2-(3-benzoyl)-4-hydroxy-1,1-dioxo-2H-1,2-benzothiazine-2-yl-1-phenylethanone] results in increased expression of HMOX1 mRNA] (PMID 27523796)
- [2-(3-benzoyl)-4-hydroxy-1,1-dioxo-2H-1,2-benzothiazine-2-yl-1-phenylethanone co-treated with Lipopolysaccharides] results in decreased activity of HSD11B1 protein (PMID 27523796)
- 2-(3-benzoyl)-4-hydroxy-1,1-dioxo-2H-1,2-benzothiazine-2-yl-1-phenylethanone inhibits the reaction [Cortisone results in increased expression of and results in increased activity of HSD11B1 protein] (PMID 21315688)
- 2-(3-benzoyl)-4-hydroxy-1,1-dioxo-2H-1,2-benzothiazine-2-yl-1-phenylethanone inhibits the reaction [Lipopolysaccharides results in increased expression of HSD11B1 mRNA] (PMID 27523796)
- zinc protoporphyrin inhibits the reaction [2-(3-benzoyl)-4-hydroxy-1,1-dioxo-2H-1,2-benzothiazine-2-yl-1-phenylethanone inhibits the reaction [Lipopolysaccharides results in increased expression of HSD11B1 mRNA]] (PMID 27523796)
- 2-(3-benzoyl)-4-hydroxy-1,1-dioxo-2H-1,2-benzothiazine-2-yl-1-phenylethanone inhibits the reaction [Lipopolysaccharides results in increased expression of IL1B mRNA] (PMID 27523796)
- zinc protoporphyrin inhibits the reaction [2-(3-benzoyl)-4-hydroxy-1,1-dioxo-2H-1,2-benzothiazine-2-yl-1-phenylethanone inhibits the reaction [Lipopolysaccharides results in increased expression of IL1B mRNA]] (PMID 27523796)
- 2-(3-benzoyl)-4-hydroxy-1,1-dioxo-2H-1,2-benzothiazine-2-yl-1-phenylethanone inhibits the reaction [Lipopolysaccharides results in increased expression of IL6 mRNA] (PMID 27523796)
- zinc protoporphyrin inhibits the reaction [2-(3-benzoyl)-4-hydroxy-1,1-dioxo-2H-1,2-benzothiazine-2-yl-1-phenylethanone inhibits the reaction [Lipopolysaccharides results in increased expression of IL6 mRNA]] (PMID 27523796)
- 2-(3-benzoyl)-4-hydroxy-1,1-dioxo-2H-1,2-benzothiazine-2-yl-1-phenylethanone inhibits the reaction [Lipopolysaccharides results in increased phosphorylation of MAPK1 protein] (PMID 27523796)
- zinc protoporphyrin inhibits the reaction [2-(3-benzoyl)-4-hydroxy-1,1-dioxo-2H-1,2-benzothiazine-2-yl-1-phenylethanone inhibits the reaction [Lipopolysaccharides results in increased phosphorylation of MAPK1 protein]] (PMID 27523796)
- 2-(3-benzoyl)-4-hydroxy-1,1-dioxo-2H-1,2-benzothiazine-2-yl-1-phenylethanone inhibits the reaction [Lipopolysaccharides results in increased phosphorylation of MAPK3 protein] (PMID 27523796)
- zinc protoporphyrin inhibits the reaction [2-(3-benzoyl)-4-hydroxy-1,1-dioxo-2H-1,2-benzothiazine-2-yl-1-phenylethanone inhibits the reaction [Lipopolysaccharides results in increased phosphorylation of MAPK3 protein]] (PMID 27523796)
- 2-(3-benzoyl)-4-hydroxy-1,1-dioxo-2H-1,2-benzothiazine-2-yl-1-phenylethanone inhibits the reaction [Lipopolysaccharides results in increased expression of NOS2 protein] (PMID 27523796)
- 2-(3-benzoyl)-4-hydroxy-1,1-dioxo-2H-1,2-benzothiazine-2-yl-1-phenylethanone inhibits the reaction [Cortisone results in increased expression of PPARG mRNA] (PMID 21315688)
- 2-(3-benzoyl)-4-hydroxy-1,1-dioxo-2H-1,2-benzothiazine-2-yl-1-phenylethanone inhibits the reaction [Lipopolysaccharides results in increased expression of PTGS2 protein] (PMID 27523796)
- 2-(3-benzoyl)-4-hydroxy-1,1-dioxo-2H-1,2-benzothiazine-2-yl-1-phenylethanone inhibits the reaction [Lipopolysaccharides results in increased phosphorylation of RELA protein] (PMID 27523796)
- zinc protoporphyrin inhibits the reaction [2-(3-benzoyl)-4-hydroxy-1,1-dioxo-2H-1,2-benzothiazine-2-yl-1-phenylethanone inhibits the reaction [Lipopolysaccharides results in increased phosphorylation of RELA protein]] (PMID 27523796)
- 2-(3-benzoyl)-4-hydroxy-1,1-dioxo-2H-1,2-benzothiazine-2-yl-1-phenylethanone inhibits the reaction [Cortisone results in increased expression of SLC2A4 mRNA] (PMID 21315688)
- 2-(3-benzoyl)-4-hydroxy-1,1-dioxo-2H-1,2-benzothiazine-2-yl-1-phenylethanone inhibits the reaction [Lipopolysaccharides results in increased expression of TNF mRNA] (PMID 27523796)

Effects on cell and tissue processes:
- 2-(3-benzoyl)-4-hydroxy-1,1-dioxo-2H-1,2-benzothiazine-2-yl-1-phenylethanone inhibits the reaction [Lipopolysaccharides results in increased cell death], in Macrophages, Cell Line (PMID 27523796)
- 2-(3-benzoyl)-4-hydroxy-1,1-dioxo-2H-1,2-benzothiazine-2-yl-1-phenylethanone inhibits the reaction [Lipopolysaccharides results in increased cell death], in Spleen (PMID 27523796)
- zinc protoporphyrin inhibits the reaction [2-(3-benzoyl)-4-hydroxy-1,1-dioxo-2H-1,2-benzothiazine-2-yl-1-phenylethanone inhibits the reaction [Lipopolysaccharides results in increased cell death]], in Macrophages, Cell Line (PMID 27523796)
- 2-(3-benzoyl)-4-hydroxy-1,1-dioxo-2H-1,2-benzothiazine-2-yl-1-phenylethanone inhibits the reaction [Cortisone results in increased fat cell differentiation], in 3T3-L1 Cells (PMID 21315688)
- 2-(3-benzoyl)-4-hydroxy-1,1-dioxo-2H-1,2-benzothiazine-2-yl-1-phenylethanone inhibits the reaction [Lipopolysaccharides results in increased reactive oxygen species biosynthetic process], in Macrophages, Cell Line (PMID 27523796)
- 2-(3-benzoyl)-4-hydroxy-1,1-dioxo-2H-1,2-benzothiazine-2-yl-1-phenylethanone inhibits the reaction [Lipopolysaccharides results in increased reactive oxygen species biosynthetic process], in Plasma (PMID 27523796)
- zinc protoporphyrin inhibits the reaction [2-(3-benzoyl)-4-hydroxy-1,1-dioxo-2H-1,2-benzothiazine-2-yl-1-phenylethanone inhibits the reaction [Lipopolysaccharides results in increased reactive oxygen species biosynthetic process]], in Macrophages, Cell Line (PMID 27523796)
